Drug: Trimethobenzamide hydrochloride (USP)
KEGG drug D02733
Also called: Tigan (TN)

## Properties
* Formula: C21H28N2O5. HCl
* Exact mass: 424.1765
* Mol weight: 424.92

## Efficacy
* Anti-emetic

## Class
* Gastrointestinal agent
* DG01762  Antiemetic
* DG01783  Benzamide type antiemetic

## Classification
* Anatomical Therapeutic Chemical (ATC) classification > R RESPIRATORY SYSTEM > R06 ANTIHISTAMINES FOR SYSTEMIC USE > R06A ANTIHISTAMINES FOR SYSTEMIC USE > R06AA Aminoalkyl ethers > R06AA10 Trimethobenzamide
* USP drug classification > Antiemetics > Antiemetics, Other > Trimethobenzamide
* Drug groups > Gastrointestinal agent > DG01762  Antiemetic > DG01783  Benzamide type antiemetic > DG01671  Trimethobenzamide

## Comment
* ATC code: R06AA10
* Chemical structure group: DG01671
* Product (DG01671): D02733<US>

## Cross-references
* CAS: 554-92-7
* PubChem: 17396900
* LigandBox: D02733
* NIKKAJI: J388.656E
